MNXR195196: laccase

Reaction: 4-(Dimethylamino)benzophenone + 4-dimethylaminophenol = malachite green + O2
Not balanced or not checked.
EC numbers: 1.10.3.2 (laccase)

The same reaction in each source database:
- SABIO-RK 15812: O2 + Malachite green = 4-(Dimethylamino)phenol + 4-(Dimethylamino)benzophenone
